# LINC complex, SUN1-SYNE2 variant
Organism: Homo sapiens
Complex Portal accession: CPX-7670
Also called: Linker of Nucleoskeleton and Cytoskeleton complex; SUN1-KASH2 complex; SUN1-Nesperin-2 complex
Assembly: Heterododecamer

Forms immediately below the outer nuclear membrane and traverses the nuclear envelope to mechanically couple cytoskeletal and nuclear components across the nuclear envelope, allowing the transmission of force. Links the nuclear lumen to cytoplasmic microtubules during meiosis with SYNE2 interacting with the actin cytoskeleton via N-terminal actin binding domains.

Properties: Forms a 6:6 complex in which two constituent 3:3 complexes, two SUN trimers and three KASH dimers, are joined by a hinge formed by SUN's trimeric C-terminal heads interacting head-to-head..SUN proteins cross the approximately 50 nm peri-nuclear space and the inner nuclear membrane, enabling their N-termini to bind to nuclear structures. KASH domain proteins cross the outer nuclear membrane and have large cytoplasmic extensions to enable their N-termini to bind to the cytoskeleton. Higher order assemblies allow the formation of a branched LINC complex network

Gene Ontology: meiotic nuclear membrane microtubule tethering complex (GO:0034993); cytoskeleton-nuclear membrane anchor activity (GO:0140444)

Components:
SUN1 (SUN domain-containing protein 1, UniProt O94901), 6 copies
SYNE2 (Nesprin-2, UniProt Q8WXH0), 6 copies

Evidence: physical interaction evidence used in manual assertion (ECO:0000353); intact:EBI-6163172
References: PMID 33393904, PMID 22632968